Curated chemical-gene interactions, Comparative Toxicogenomics Database
Organism: Homo sapiens

The compound results in decreased expression of mRNA:
- IL12A, IL12B, IL23A (PMID 12847216)

Interactions in context:
- the compound results in decreased expression of [IL12A protein binds to IL12B protein] (PMID 12847216)
- the compound inhibits the reaction [Reactive Oxygen Species affects the localization of TP53 protein] (PMID 26884717)

Effects on cell and tissue processes:
- the compound inhibits the reaction [Reactive Oxygen Species results in increased positive regulation of mitochondrial membrane permeability involved in apoptotic process], in Hep G2 Cells, Mitochondria (PMID 26884717)
- the compound inhibits the reaction [Reactive Oxygen Species results in increased positive regulation of protein targeting to mitochondrion], in Hep G2 Cells, Mitochondria (PMID 26884717)
- the compound inhibits the reaction [[Reactive Oxygen Species results in increased positive regulation of protein targeting to mitochondrion] which affects the localization of TP53 protein], in Hep G2 Cells, Mitochondria (PMID 26884717)

Compound: sanglifehrin A (MeSH C121329)
